cinnamyl-alcohol dehydrogenase
KEGG ortholog K22395
EC: 1.1.1.195

[Reactions catalysed]
  Coniferyl alcohol + NADP+ <=> Coniferyl aldehyde + NADPH + H+ (R02593)
  Sinapyl alcohol + NADP+ <=> Sinapoyl aldehyde + NADPH + H+ (R03918)
  5-Hydroxyconiferaldehyde + NADPH + H+ <=> 5-Hydroxyconiferyl alcohol + NADP+ (R06570)
  4-Hydroxycinnamyl aldehyde + NADPH + H+ <=> 4-Coumaryl alcohol + NADP+ (R07437)

[Pathways]
  Phenylpropanoid biosynthesis (map00940)
  Metabolic pathways (map01100)
  Biosynthesis of secondary metabolites (map01110)

[Modules]
  Monolignol biosynthesis, phenylalanine/tyrosine => monolignol (M00039)

[Functional classification]
  Enzymes > 1. Oxidoreductases > 1.1  Acting on the CH-OH group of donors > 1.1.1  With NAD+ or NADP+ as acceptor > 1.1.1.195  cinnamyl-alcohol dehydrogenase

[Genes in model organisms]
  Arabidopsis thaliana (thale cress): AT1G30760, MEE23

[Cross-references]
  GO: 0045551

[References]
  Daniel B et al. Oxidation of Monolignols by Members of the Berberine Bridge Enzyme Family Suggests a Role in Plant Cell Wall Metabolism. J Biol Chem 290:18770-81 (2015) doi:10.1074/jbc.M115.659631
